MNXR203473: reaction in the MetaNetX namespace

Reaction: UDP (MNXM1102128) + mogroside III (MNXM1411946) + H(+) (MNXM1) = UDP-alpha-D-glucose (MNXM1364019) + mogroside IIE (MNXM747893)
Mass and charge balanced.

The same reaction in each source database:
- Rhea 81963: mogroside IIE + UDP-alpha-D-glucose = mogroside IIIE + UDP + H(+)
